5-methyltetrahydropteroyltriglutamate--homocysteine methyltransferase
KEGG ortholog K00549
Symbol: metE
EC: 2.1.1.14

## Reactions catalysed
  5-Methyltetrahydropteroyltri-L-glutamate + L-Homocysteine <=> Tetrahydropteroyltri-L-glutamate + L-Methionine (R04405)
  Selenohomocysteine + 5-Methyltetrahydropteroyltri-L-glutamate <=> L-Selenomethionine + Tetrahydropteroyltri-L-glutamate (R09365)

## Pathways
  Cysteine and methionine metabolism (map00270)
  Selenocompound metabolism (map00450)
  Metabolic pathways (map01100)
  Biosynthesis of secondary metabolites (map01110)
  Biosynthesis of amino acids (map01230)

## Modules
  Methionine biosynthesis, aspartate => homoserine => methionine (M00017)

## Functional classification
  Enzymes > 2. Transferases > 2.1  Transferring one-carbon groups > 2.1.1  Methyltransferases > 2.1.1.14  5-methyltetrahydropteroyltriglutamate---homocysteine S-methyltransferase

## Genes in model organisms
  Saccharomyces cerevisiae (budding yeast): MET6
  Arabidopsis thaliana (thale cress): MS2, ATMS1, MS3
  Escherichia coli K-12 MG1655: metE
  Bacillus subtilis subsp. subtilis 168: metE
  Schizosaccharomyces pombe (fission yeast): met26
  Oryza sativa japonica (Japanese rice): OsJ_36926, OsJ_36927
  Mycobacterium tuberculosis H37Rv: metE
  Pseudomonas aeruginosa PAO1: metE

## Cross-references
  COG: COG0620
  GO: 0003871

## References
  Gonzalez JC et al. Comparison of cobalamin-independent and cobalamin-dependent methionine synthases from Escherichia coli: two solutions to the same chemical problem. Biochemistry 31:6045-56 (1992) PMID:1339288
